A mathematical model


Species
- CYP1B1: symbol species_0; initial 0; UniProt Q16678 CYP1B1
- CYP3A5: symbol species_1; initial 0; UniProt P20815 CYP3A5
- UGT1A8: symbol species_2; initial 0; UniProt Q9HAW9 UGT1A8
- CYP3A4: symbol species_3; initial 0; UniProt P08684 CYP3A4
- CYP3A4: symbol species_4; initial 0; UniProt P08684 CYP3A4
- CYP19A1: symbol species_5; initial 0; UniProt P11511 CYP19A1
- 2-Methoxyestrone 3-glucuronide: symbol species_6; initial 0
- CYP3A5: symbol species_7; initial 0; UniProt P20815 CYP3A5
- HSD17B4: symbol species_8; initial 0; UniProt P51659 HSD17B4
- CYP2C19: symbol species_9; initial 0; UniProt P33261 CYP2C19
- CYP1A1: symbol species_10; initial 0; UniProt Q0VHD5
- CYP1B1: symbol species_11; initial 0; UniProt Q16678 CYP1B1
- COMT: symbol species_12; initial 0; UniProt P21964 COMT
- CYP1A2: symbol species_13; initial 0; UniProt P05177 CYP1A2
- Estradiol: symbol species_14; initial 0
- 2-Methoxyestradiol: symbol species_15; initial 0
- estradiol glucuronate: symbol species_16; initial 0
- UGT2B7: symbol species_17; initial 0; UniProt P16662 UGT2B7
- SULT1E1: symbol species_18; initial 0; UniProt P49888 SULT1E1
- CYP1B1: symbol species_19; initial 0; UniProt Q16678 CYP1B1
- a66b8: symbol species_20; initial 0
- CYP2C9: symbol species_21; initial 0; UniProt P11712 CYP2C9
- 4-methoxyestrone 3-O-(beta-D-glucuronide): symbol species_22; initial 0
- f85e9: symbol species_23; initial 0
- AKR1C3: symbol species_24; initial 0; UniProt P42330 AKR1C3
- 16alpha-Hydroxyestrone 16-beta-D-glucuronide: symbol species_25; initial 0
- Estriol: symbol species_26; initial 0
- 16alpha-Hydroxyestrone 3-O-beta-D-glucuronide: symbol species_27; initial 0
- CYP2C9: symbol species_28; initial 0; UniProt P11712 CYP2C9
- CYP2C19: symbol species_29; initial 0; UniProt P33261 CYP2C19
- CYP3A7: symbol species_30; initial 0; UniProt P24462 CYP3A7
- 4-Methoxyestradiol: symbol species_31; initial 0
- cf900: symbol species_32; initial 0
- HSD17B7: symbol species_33; initial 0; UniProt P56937 HSD17B7
- UGT1A10: symbol species_34; initial 0; UniProt Q9HAW8 UGT1A10
- HSD17B1: symbol species_35; initial 0; UniProt P14061 HSD17B1
- 2-Methoxyestrone: symbol species_36; initial 0
- CYP1A1: symbol species_37; initial 0; UniProt Q0VHD5
- 2-methoxy-17beta-estradiol 3-O-(beta-D-glucuronide): symbol species_38; initial 0
- 4-Hydroxyestradiol: symbol species_39; initial 0
- HSD17B4: symbol species_40; initial 0; UniProt P51659 HSD17B4
- Estrone: symbol species_41; initial 0
- Estrone 3-glucuronide: symbol species_42; initial 0
- CYP3A4: symbol species_43; initial 0; UniProt P08684 CYP3A4
- Estrone sulfate: symbol species_44; initial 0
- CYP3A5: symbol species_45; initial 0; UniProt P20815 CYP3A5
- HSD17B8: symbol species_46; initial 0; UniProt Q92506 HSD17B8
- HSD17B2: symbol species_47; initial 0; UniProt P37059 HSD17B2
- HSD17B3: symbol species_48; initial 0; UniProt P37058 HSD17B3
- HSD17B14: symbol species_49; initial 0; UniProt Q9BPX1 HSD17B14
- AKR1C3: symbol species_50; initial 0; UniProt P42330 AKR1C3
- Androstenedione: symbol species_51; initial 0
- Testosterone: symbol species_52; initial 0
- HSD17B2: symbol species_53; initial 0; UniProt P37059 HSD17B2
- CYP1A1: symbol species_54; initial 0; UniProt Q0VHD5
- CYP2C8: symbol species_55; initial 0; UniProt P10632 CYP2C8
- c1c15: symbol species_56; initial 0
- HSD17B10: symbol species_57; initial 0; UniProt Q99714 HSD17B10
- bc91a: symbol species_58; initial 0
- a73c3: symbol species_59; initial 0
- 16alpha-hydroxyestrone: symbol species_60; initial 0
- CYP2C9: symbol species_61; initial 0; UniProt P11712 CYP2C9
- 2-Hydroxyestradiol: symbol species_62; initial 0
- STS: symbol species_63; initial 0; UniProt P08842 STS
- 4-Hydroxyestrone: symbol species_64; initial 0
- f51a4: symbol species_65; initial 0
- CYP1A2: symbol species_66; initial 0; UniProt P05177 CYP1A2
- 2-hydroxyestrone: symbol species_67; initial 0
- 4-methoxy-17beta-estradiol 3-O-(beta-D-glucuronide): symbol species_68; initial 0
- CYP1A2: symbol species_69; initial 0; UniProt P05177 CYP1A2
- 4-Methoxyestrone: symbol species_70; initial 0
- UGT2A2: symbol species_71; initial 0; UniProt P0DTE5 UGT2A2
- HSD17B1: symbol species_72; initial 0; UniProt P14061 HSD17B1

Reactions
1. id52727f2 (biochemical reaction): 16alpha-hydroxyestrone => Estriol
2. id2b953f70 (biochemical reaction): 4-Methoxyestradiol => 4-methoxy-17beta-estradiol 3-O-(beta-D-glucuronide)
   catalyst: UGT1A8
   rhea 53073, PMID 15472229
   EC:2.4.1.17
3. id6931a933 (biochemical reaction): Estradiol => 4-Hydroxyestradiol
   catalyst: c1c15
   rhea 47281
   EC:1.14.14.1
4. ide26916b6 (biochemical reaction): Estrone => 16alpha-hydroxyestrone
   catalysts: a66b8, cf900
   rhea 47205
   EC:1.14.14.1
5. idee6fbc6c (biochemical reaction): Estriol => 16alpha-hydroxyestrone
   catalyst: HSD17B1 (species_72)
6. e197c (biochemical reaction): Estrone sulfate => Estrone
   catalyst: STS
   rhea 31056
   EC:3.1.6.2
7. id115c76a6 (biochemical reaction): Androstenedione => Estrone
   catalyst: CYP19A1
   rhea 38196
   EC:1.14.14.14
8. id1c4abfd4 (biochemical reaction): Estrone => 2-hydroxyestrone
   catalyst: f51a4
   rhea 47209
   EC:1.14.13
9. id9e5c929a (biochemical reaction): Estrone => Estrone 3-glucuronide
   catalyst: UGT1A10
   rhea 52477, PMID 26220143
   EC:2.4.1.17
10. idceca6fbb (biochemical reaction): Androstenedione => Testosterone
   catalyst: HSD17B3
   rhea 14931
11. idcdf62c32 (biochemical reaction): 4-Methoxyestrone => 4-methoxyestrone 3-O-(beta-D-glucuronide)
   catalyst: UGT1A8
   rhea 53069, PMID 15472229
   EC:2.4.1.17
12. id17748e85 (biochemical reaction): Testosterone => Androstenedione
   catalyst: bc91a
   rhea 14930
   EC:1.1.1.51
13. ide2be8b0f (biochemical reaction): Estradiol => 2-Hydroxyestradiol
   catalyst: c1c15
   rhea 47213
   EC:1.14.14.1
14. idec3924df (biochemical reaction): 4-Hydroxyestrone => 4-Methoxyestrone
   catalyst: COMT
   rhea 53105
   EC:2.1.1.6
15. idd61bcbad (biochemical reaction): 4-Hydroxyestradiol => 4-Methoxyestradiol
   catalyst: COMT
   rhea 53097
   EC:2.1.1.6
16. dfe48 (biochemical reaction): Estrone => Estradiol
   catalyst: a73c3
   rhea 24618
17. d47d6 (biochemical reaction): Estradiol => Estrone
   catalyst: f85e9
   rhea 24612
18. id172476ac (biochemical reaction): Estradiol => estradiol glucuronate
   catalyst: UGT2A2
   rhea 52461, PMID 23288867
   EC:2.4.1.17
19. idcfe36fe2 (biochemical reaction): 2-Methoxyestrone => 2-Methoxyestrone 3-glucuronide
   catalyst: UGT1A8
   rhea 53065, PMID 15472229
   EC:2.4.1.17
20. id48efa1e3 (biochemical reaction): 16alpha-hydroxyestrone => 16alpha-Hydroxyestrone 16-beta-D-glucuronide
   catalyst: UGT2B7
   rhea 52453, PMID 26220143
   EC:2.4.1.17
21. id827f42f1 (biochemical reaction): 2-Methoxyestradiol => 2-methoxy-17beta-estradiol 3-O-(beta-D-glucuronide)
   catalyst: UGT1A8
   rhea 53081, PMID 15472229
   EC:2.4.1.17
22. id8a229f20 (biochemical reaction): 2-Hydroxyestradiol => 2-Methoxyestradiol
   catalyst: COMT
   rhea 53089
   EC:2.1.1.6
23. da489 (biochemical reaction): Estrone => Estrone sulfate
   catalyst: SULT1E1
   rhea 15974
   EC:2.8.2.4
24. id741af295 (biochemical reaction): Estradiol => Estriol
   catalyst: a66b8
   rhea 47333
   EC:1.14.14.1
25. id267e246 (biochemical reaction): Testosterone => Estradiol
   catalyst: CYP19A1
   rhea 38192
   EC:1.14.14.14
26. id1eb02ac3 (biochemical reaction): Estrone => 4-Hydroxyestrone
   catalyst: f51a4
   rhea 47293
   EC:1.14.14.1
27. id72e961eb (biochemical reaction): 2-hydroxyestrone => 2-Methoxyestrone
   catalyst: COMT
   rhea 53101
   EC:2.1.1.6

This is WP5276 (SBML model, repository egonw/lipidmaps-wp-curation).

Publication: PMID 31362062

Estrogen synthesis and metabolism. Data from W. Griffiths
[CONVERSION:ide84d42d9] Interaction is not connected [CATALYSIS:ideab3059c] Interaction edge is invalid (one end is not connected).